sintGEM: Fatty acid metabolism
Organism: Sungouiella intermedia
101 reactions and 17 genes.

reaction | equation | compartment | EC | gene rule | PMID
acetyl-CoA C-acyltransferase (palmitoyl-CoA) | 3-oxooctadecanoyl-CoA + coenzyme A => acetyl-CoA + palmitoyl-CoA | peroxisome | 2.3.1.16 | YIL160C | -
acyl-CoA oxidase (hexadecanoyl-CoA) | oxygen + palmitoyl-CoA => hexadec-2-enoyl-CoA + hydrogen peroxide | peroxisome | 1.3.3.6 | YGL205W or YGL205W | -
fatty-acid--CoA ligase (hexadecanoate) | ATP + coenzyme A + palmitate <=> AMP + diphosphate + palmitoyl-CoA | peroxisome | 6.2.1.3 | YER015W or YER015W | -
acetyl-CoA C-acyltransferase (tetracosanoyl-CoA) | 3-oxohexacosanoyl-CoA + coenzyme A => acetyl-CoA + tetracosanoyl-CoA | peroxisome | 2.3.1.16 | YIL160C | -
acyl-CoA oxidase (tetracosanoyl-CoA) | oxygen + tetracosanoyl-CoA => hydrogen peroxide + trans-tetracos-2-enoyl-CoA | peroxisome | 1.3.3.6 | YGL205W or YGL205W | 12697341
acetyl-CoA C-acyltransferase (myristoyl-CoA) | 3-oxopalmitoyl-CoA + coenzyme A => acetyl-CoA + myristoyl-CoA | peroxisome | 2.3.1.16 | YIL160C | -
acyl-CoA oxidase (tetradecanoyl-CoA) | myristoyl-CoA + oxygen => hydrogen peroxide + trans-tetradec-2-enoyl-CoA | peroxisome | 1.3.3.6 | YGL205W or YGL205W | -
fatty-acid--CoA ligase (tetradecanoate) | ATP + coenzyme A + myristate <=> AMP + diphosphate + myristoyl-CoA | peroxisome | 6.2.1.3 | YER015W or YER015W | -
acetyl-CoA C-acetyltransferase | 2 acetyl-CoA <=> acetoacetyl-CoA + coenzyme A | cytoplasm | 2.3.1.9 | YPL028W | -
acetyl-CoA C-acetyltransferase | 2 acetyl-CoA <=> acetoacetyl-CoA + coenzyme A | mitochondrion | 2.3.1.9 | YPL028W | -
acetyl-CoA C-acyltransferase (lauroyl-CoA) | 3-oxotetradecanoyl-CoA + coenzyme A => acetyl-CoA + lauroyl-CoA | peroxisome | 2.3.1.16 | YIL160C | -
acyl-CoA oxidase (dodecanoyl-CoA) | lauroyl-CoA + oxygen => hydrogen peroxide + trans-dodec-2-enoyl-CoA | peroxisome | 1.3.3.6 | YGL205W or YGL205W | -
fatty-acid--CoA ligase (dodecanoate) | ATP + coenzyme A + laurate <=> AMP + diphosphate + lauroyl-CoA | peroxisome | 6.2.1.3 | YER015W or YER015W | -
acetyl-CoA C-acyltransferase (octanoyl-CoA) | 3-oxodecanoyl-CoA + coenzyme A => acetyl-CoA + octanoyl-CoA | peroxisome | 2.3.1.16 | YIL160C | -
fatty-acid--CoA ligase (octanoate) | ATP + coenzyme A + octanoate <=> AMP + diphosphate + octanoyl-CoA | peroxisome | 6.2.1.3 | YER015W or YER015W | -
acyl-CoA oxidase (octanoyl-CoA) | octanoyl-CoA + oxygen => hydrogen peroxide + trans-oct-2-enoyl-CoA | peroxisome | 1.3.3.6 | YGL205W or YGL205W | 12697341
acetyl-CoA C-acyltransferase (decanoyl-CoA) | 3-oxolauroyl-CoA + coenzyme A => acetyl-CoA + decanoyl-CoA | peroxisome | 2.3.1.16 | YIL160C | -
acyl-CoA oxidase (decanoyl-CoA) | decanoyl-CoA + oxygen => hydrogen peroxide + trans-dec-2-enoyl-CoA | peroxisome | 1.3.3.6 | YGL205W or YGL205W | -
fatty-acid--CoA ligase (decanoate) | ATP + coenzyme A + decanoate <=> AMP + decanoyl-CoA + diphosphate | peroxisome | 6.2.1.3 | YER015W or YER015W | -
acetyl-Coa carboxylase | acetyl-CoA + ATP + bicarbonate => ADP + H+ + malonyl-CoA + phosphate | mitochondrion | 6.3.4.14, 6.4.1.2 | YNR016C | 14761959
acetyl-CoA carboxylase, reaction | acetyl-CoA + ATP + bicarbonate => ADP + H+ + malonyl-CoA + phosphate | cytoplasm | 6.3.4.14 | YDL141W and YNR016C | -
acyl-CoA oxidase (hexacosanoyl-CoA) | hexacosanoyl-CoA + oxygen => hydrogen peroxide + trans-hexacos-2-enoyl-CoA | peroxisome | 1.3.3.6 | YGL205W or YGL205W | -
B-ketoacyl-ACP synthase (acetoacetyl-ACP) | acetyl-ACP + carboxyacetyl-ACP + H+ => carbon dioxide + ACP1 + acetoacetyl-ACP | mitochondrion | 2.3.1.41 | (YER061C and YKL192C) or (YER061C and YKL192C) | 8412701
3-oxoacyl-ACP reductase (3-hydroxybutanoyl-ACP) | H+ + NADPH + acetoacetyl-ACP => NADP(+) + 3-hydroxybutanoyl-ACP | mitochondrion | 1.1.1.100 | YKL055C | 9388293
enoyl-ACP reductase (butanoyl-ACP) | H+ + NADPH + trans-but-2-enoyl-ACP => NADP(+) + butanoyl-ACP | mitochondrion | 1.3.1.104 | YBR026C | 11509667
B-ketoacyl-ACP synthase (3-oxo-hexanoyl-ACP) | carboxyacetyl-ACP + H+ + butanoyl-ACP => carbon dioxide + ACP1 + 3-oxo-hexanoyl-ACP | mitochondrion | 2.3.1.41 | (YER061C and YKL192C) or (YER061C and YKL192C) | 8412701
3-oxoacyl-ACP reductase (3-hydroxyhexanoyl-ACP) | H+ + NADPH + 3-oxo-hexanoyl-ACP => NADP(+) + 3-hydroxyhexanoyl-ACP | mitochondrion | 1.1.1.100 | YKL055C | 9388293
enoyl-ACP reductase (hexanoyl-ACP) | H+ + NADPH + trans-hex-2-enoyl-ACP => NADP(+) + hexanoyl-ACP | mitochondrion | 1.3.1.104 | YBR026C | 11509667
B-ketoacyl-ACP synthase (3-oxo-octanoyl-ACP) | carboxyacetyl-ACP + H+ + hexanoyl-ACP => carbon dioxide + ACP1 + 3-oxo-octanoyl-ACP | mitochondrion | 2.3.1.41 | (YER061C and YKL192C) or (YER061C and YKL192C) | 8412701
3-oxoacyl-ACP reductase (3-hydroxyoctanoyl-ACP) | H+ + NADPH + 3-oxo-octanoyl-ACP => NADP(+) + 3-hydroxyoctanoyl-ACP | mitochondrion | 1.1.1.100 | YKL055C | 9388293
enoyl-ACP reductase (octanoyl-ACP) | H+ + NADPH + trans-oct-2-enoyl-ACP => NADP(+) + octanoyl-ACP | mitochondrion | 1.3.1.104 | YBR026C | 11509667
B-ketoacyl-CoA reductase ((S)-3-hydroxytetradecanoyl-CoA) | H+ + 3-oxotetradecanoyl-CoA + NADPH => NADP(+) + (S)-3-hydroxytetradecanoyl-CoA | endoplasmic reticulum membrane | 1.1.1.330 | YBR159W | 22345606
B-hydroxyacyl-CoA dehydratase (trans-tetradec-2-enoyl-CoA) | (S)-3-hydroxytetradecanoyl-CoA <=> H2O + trans-tetradec-2-enoyl-CoA | endoplasmic reticulum membrane | 4.2.1.134 | YJL097W | 22345606
trans-2-enoyl-CoA reductase (n-C14:0CoA) | H+ + NADPH + trans-tetradec-2-enoyl-CoA => myristoyl-CoA + NADP(+) | endoplasmic reticulum membrane | 1.3.1.93 | YDL015C | 22345606
fatty-acid--CoA ligase (tetradecanoate), ER membrane | coenzyme A + ATP + myristate <=> myristoyl-CoA + AMP + diphosphate | endoplasmic reticulum membrane | 6.2.1.3 | YOR317W | 22345606
B-ketoacyl-CoA reductase ((S)-3-hydroxypalmitoyl-CoA) | H+ + 3-oxopalmitoyl-CoA + NADPH => NADP(+) + (S)-3-hydroxypalmitoyl-CoA | endoplasmic reticulum membrane | 1.1.1.330 | YBR159W | 22345606
B-hydroxyacyl-CoA dehydratase (trans-hexadec-2-enoyl-CoA) | (S)-3-hydroxypalmitoyl-CoA <=> H2O + trans-hexadec-2-enoyl-CoA | endoplasmic reticulum membrane | 4.2.1.134 | YJL097W | 22345606
trans-2-enoyl-CoA reductase (n-C16:0CoA) | H+ + NADPH + trans-hexadec-2-enoyl-CoA => palmitoyl-CoA + NADP(+) | endoplasmic reticulum membrane | 1.3.1.93 | YDL015C | 22345606
elongase II (3-oxooctadecanoyl-CoA) | malonyl-CoA + H+ + palmitoyl-CoA => carbon dioxide + coenzyme A + 3-oxooctadecanoyl-CoA | endoplasmic reticulum membrane | 2.3.1.199 | YCR034W | 22345606
B-ketoacyl-CoA reductase (3-hydroxyoctadecanoyl-CoA) | H+ + 3-oxooctadecanoyl-CoA + NADPH => NADP(+) + 3-hydroxyoctadecanoyl-CoA | endoplasmic reticulum membrane | 1.1.1.330 | YBR159W | 22345606
B-hydroxyacyl-CoA dehydratase (trans-octadec-2-enoyl-CoA) | 3-hydroxyoctadecanoyl-CoA <=> H2O + trans-octadec-2-enoyl-CoA | endoplasmic reticulum membrane | 4.2.1.134 | YJL097W | 22345606
trans-2-enoyl-CoA reductase (n-C18:0CoA) | H+ + NADPH + trans-octadec-2-enoyl-CoA => stearoyl-CoA + NADP(+) | endoplasmic reticulum membrane | 1.3.1.93 | YDL015C | 22345606
elongase II or III (3-oxoicosanoyl-CoA) | malonyl-CoA + H+ + stearoyl-CoA => carbon dioxide + coenzyme A + 3-oxoicosanoyl-CoA | endoplasmic reticulum membrane | 2.3.1.199 | YCR034W or YLR372W | 22345606
B-ketoacyl-CoA reductase (3-hydroxyicosanoyl-CoA) | H+ + 3-oxoicosanoyl-CoA + NADPH => NADP(+) + 3-hydroxyicosanoyl-CoA | endoplasmic reticulum membrane | 1.1.1.330 | YBR159W | 22345606
B-hydroxyacyl-CoA dehydratase (trans-icos-2-enoyl-CoA) | 3-hydroxyicosanoyl-CoA <=> H2O + trans-icos-2-enoyl-CoA | endoplasmic reticulum membrane | 4.2.1.134 | YJL097W | 22345606
trans-2-enoyl-CoA reductase (n-C20:0CoA) | H+ + NADPH + trans-icos-2-enoyl-CoA => icosanoyl-CoA + NADP(+) | endoplasmic reticulum membrane | 1.3.1.93 | YDL015C | 22345606
elongase II or III (3-oxodocosanoyl-CoA) | malonyl-CoA + H+ + icosanoyl-CoA => carbon dioxide + coenzyme A + 3-oxodocosanoyl-CoA | endoplasmic reticulum membrane | 2.3.1.199 | YCR034W or YLR372W | 22345606
B-ketoacyl-CoA reductase (3-hydroxydocosanoyl-CoA) | H+ + 3-oxodocosanoyl-CoA + NADPH => NADP(+) + 3-hydroxydocosanoyl-CoA | endoplasmic reticulum membrane | 1.1.1.330 | YBR159W | 22345606
B-hydroxyacyl-CoA dehydratase (trans-docos-2-enoyl-CoA) | 3-hydroxydocosanoyl-CoA <=> H2O + trans-docos-2-enoyl-CoA | endoplasmic reticulum membrane | 4.2.1.134 | YJL097W | 22345606
trans-2-enoyl-CoA reductase (n-C22:0CoA) | H+ + NADPH + trans-docos-2-enoyl-CoA => docosanoyl-CoA + NADP(+) | endoplasmic reticulum membrane | 1.3.1.93 | YDL015C | 22345606
elongase II or III (3-oxotetracosanoyl-CoA) | malonyl-CoA + H+ + docosanoyl-CoA => carbon dioxide + coenzyme A + 3-oxotetracosanoyl-CoA | endoplasmic reticulum membrane | 2.3.1.199 | YCR034W or YLR372W | 22345606
B-ketoacyl-CoA reductase (3-hydroxytetracosanoyl-CoA) | H+ + 3-oxotetracosanoyl-CoA + NADPH => NADP(+) + 3-hydroxytetracosanoyl-CoA | endoplasmic reticulum membrane | 1.1.1.330 | YBR159W | 22345606
B-hydroxyacyl-CoA dehydratase (trans-tetracos-2-enoyl-CoA) | 3-hydroxytetracosanoyl-CoA <=> H2O + trans-tetracos-2-enoyl-CoA | endoplasmic reticulum membrane | 4.2.1.134 | YJL097W | 22345606
trans-2-enoyl-CoA reductase (n-C24:0CoA) | H+ + NADPH + trans-tetracos-2-enoyl-CoA => tetracosanoyl-CoA + NADP(+) | endoplasmic reticulum membrane | 1.3.1.93 | YDL015C | 22345606
elongase III (3-oxohexacosanoyl-CoA) | malonyl-CoA + H+ + tetracosanoyl-CoA => carbon dioxide + coenzyme A + 3-oxohexacosanoyl-CoA | endoplasmic reticulum membrane | 2.3.1.199 | YLR372W | 22345606
B-ketoacyl-CoA reductase ((S)-3-hydroxyhexacosanoyl-CoA) | H+ + 3-oxohexacosanoyl-CoA + NADPH => NADP(+) + (S)-3-hydroxyhexacosanoyl-CoA | endoplasmic reticulum membrane | 1.1.1.330 | YBR159W | 22345606
B-hydroxyacyl-CoA dehydratase (trans-hexacos-2-enoyl-CoA) | (S)-3-hydroxyhexacosanoyl-CoA <=> H2O + trans-hexacos-2-enoyl-CoA | endoplasmic reticulum membrane | 4.2.1.134 | YJL097W | 22345606
trans-2-enoyl-CoA reductase (n-C26:0CoA) | H+ + NADPH + trans-hexacos-2-enoyl-CoA => NADP(+) + hexacosanoyl-CoA | endoplasmic reticulum membrane | 1.3.1.93 | YDL015C | 22345606
stearoyl-CoA desaturase (n-C18:0CoA -> n-C18:1CoA), ER membrane | H+ + stearoyl-CoA + oxygen + NADH => 2 H2O + NAD + oleoyl-CoA | endoplasmic reticulum membrane | 1.14.19.1 | YGL055W | 22345606
fatty-acid--CoA ligase (octadecenoate), ER membrane | coenzyme A + ATP + oleate <=> oleoyl-CoA + AMP + diphosphate | endoplasmic reticulum membrane | 6.2.1.3 | YOR317W | 22345606
fatty-acid--CoA ligase (octadecanoate), ER membrane | coenzyme A + ATP + stearate <=> stearoyl-CoA + AMP + diphosphate | endoplasmic reticulum membrane | 6.2.1.3 | YOR317W | 22345606
palmitoyl-CoA desaturase (n-C16:0CoA -> n-C16:1CoA), ER membrane | H+ + palmitoyl-CoA + oxygen + NADH => 2 H2O + palmitoleoyl-CoA(4-) + NAD | endoplasmic reticulum membrane | 1.14.19.1 | YGL055W | 22345606
fatty-acid--CoA ligase (hexadecenoate), ER membrane | coenzyme A + ATP + palmitoleate <=> palmitoleoyl-CoA(4-) + AMP + diphosphate | endoplasmic reticulum membrane | 6.2.1.3 | YOR317W | 22345606
fatty-acid--CoA ligase (hexadecanoate), ER membrane | coenzyme A + ATP + palmitate <=> palmitoyl-CoA + AMP + diphosphate | endoplasmic reticulum membrane | 6.2.1.3 | YOR317W | 22345606
fatty-acid--CoA ligase (dodecanoate), ER membrane | coenzyme A + ATP + laurate <=> lauroyl-CoA + AMP + diphosphate | endoplasmic reticulum membrane | 6.2.1.3 | YOR317W | 22345606
fatty-acid--CoA ligase (dodecanoate), lipid particle | coenzyme A + ATP + laurate <=> diphosphate + AMP + lauroyl-CoA | lipid particle | 6.2.1.3 | YOR317W | 22345606
fatty-acid--CoA ligase (tetradecanoate), lipid particle | coenzyme A + ATP + myristate <=> diphosphate + AMP + myristoyl-CoA | lipid particle | 6.2.1.3 | YOR317W | 22345606
fatty-acid--CoA ligase (hexadecanoate), lipid particle | coenzyme A + ATP + palmitate <=> diphosphate + AMP + palmitoyl-CoA | lipid particle | 6.2.1.3 | YOR317W | 22345606
fatty-acid--CoA ligase (hexadecenoate), lipid particle | coenzyme A + ATP + palmitoleate <=> diphosphate + AMP + palmitoleoyl-CoA(4-) | lipid particle | 6.2.1.3 | YOR317W | 22345606
fatty-acid--CoA ligase (octadecanoate), lipid particle | coenzyme A + ATP + stearate <=> diphosphate + AMP + stearoyl-CoA | lipid particle | 6.2.1.3 | YOR317W | 22345606
fatty-acid--CoA ligase (octadecenoate), lipid particle | coenzyme A + ATP + oleate <=> diphosphate + AMP + oleoyl-CoA | lipid particle | 6.2.1.3 | YOR317W | 22345606
fatty-acid--CoA ligase (hexadecenoate), peroxisome | ATP + coenzyme A + palmitoleate <=> AMP + diphosphate + palmitoleoyl-CoA(4-) | peroxisome | 6.2.1.3 | YER015W or YER015W | 22345606
acyl-CoA oxidase (palmitoleoyl-CoA) | oxygen + palmitoleoyl-CoA(4-) => hydrogen peroxide + trans-2,cis-9-hexadecadienoyl-CoA | peroxisome | 1.3.3.6 | YGL205W or YGL205W | 12697341
fatty-acid--CoA ligase (octadecanoate), peroxisome | ATP + coenzyme A + stearate <=> AMP + diphosphate + stearoyl-CoA | peroxisome | 6.2.1.3 | YER015W or YER015W | 22345606
acyl-CoA oxidase (octadecanoyl-CoA) | oxygen + stearoyl-CoA => hydrogen peroxide + trans-octadec-2-enoyl-CoA | peroxisome | 1.3.3.6 | YGL205W or YGL205W | -
fatty-acid--CoA ligase (octadecenoate), peroxisome | ATP + coenzyme A + oleate <=> AMP + diphosphate + oleoyl-CoA | peroxisome | 6.2.1.3 | YER015W or YER015W | 22345606
acyl-CoA oxidase (oleoyl-CoA) | oleoyl-CoA + oxygen => hydrogen peroxide + trans-2,cis-9-octadecadienoyl-CoA | peroxisome | 1.3.3.6 | YGL205W or YGL205W | 12697341
fatty-acid--CoA ligase (arachidate), cell envelope | ATP + coenzyme A + arachidate <=> AMP + diphosphate + icosanoyl-CoA | cell envelope | 6.2.1.3 | YOR317W | 22345606
fatty-acid--CoA ligase (behenate), cell envelope | ATP + coenzyme A + behenate <=> AMP + diphosphate + docosanoyl-CoA | cell envelope | 6.2.1.3 | YOR317W | 22345606
fatty-acid--CoA ligase (lignoceric acid), cell envelope | ATP + coenzyme A + lignoceric acid <=> AMP + diphosphate + tetracosanoyl-CoA | cell envelope | 6.2.1.3 | YOR317W | 22345606
fatty-acid--CoA ligase (cerotic acid), cell envelope | ATP + coenzyme A + cerotic acid <=> AMP + diphosphate + hexacosanoyl-CoA | cell envelope | 6.2.1.3 | YOR317W | 22345606
acetyl-CoA C-acyltransferase (acetyl-CoA) | coenzyme A + acetoacetyl-CoA => 2 acetyl-CoA | peroxisome | 2.3.1.16 | YIL160C | 12697341
acetyl-CoA C-acyltransferase (butanoyl-CoA) | coenzyme A + 3-oxohexanoyl-CoA => acetyl-CoA + butanoyl-CoA | peroxisome | 2.3.1.16 | YIL160C | 12697341
acyl-CoA oxidase (butanoyl-CoA) | oxygen + butanoyl-CoA => hydrogen peroxide + but-2-enoyl-CoA | peroxisome | 1.3.3.6 | YGL205W or YGL205W | 12697341
acetyl-CoA C-acyltransferase (hexanoyl-CoA) | coenzyme A + 3-oxooctanoyl-CoA => acetyl-CoA + hexanoyl-CoA | peroxisome | 2.3.1.16 | YIL160C | 12697341
acyl-CoA oxidase (hexanoyl-CoA) | oxygen + hexanoyl-CoA => hydrogen peroxide + trans-hex-2-enoyl-CoA | peroxisome | 1.3.3.6 | YGL205W or YGL205W | 12697341
acetyl-CoA C-acyltransferase (stearoyl-CoA) | coenzyme A + 3-oxoicosanoyl-CoA => acetyl-CoA + stearoyl-CoA | peroxisome | 2.3.1.16 | YIL160C | 12697341
acetyl-CoA C-acyltransferase (icosanoyl-CoA) | coenzyme A + 3-oxodocosanoyl-CoA => acetyl-CoA + icosanoyl-CoA | peroxisome | 2.3.1.16 | YIL160C | 12697341
acyl-CoA oxidase (icosanoyl-CoA) | oxygen + icosanoyl-CoA => hydrogen peroxide + trans-icos-2-enoyl-CoA | peroxisome | 1.3.3.6 | YGL205W or YGL205W | 12697341
acetyl-CoA C-acyltransferase (docosanoyl-CoA) | coenzyme A + 3-oxotetracosanoyl-CoA => acetyl-CoA + docosanoyl-CoA | peroxisome | 2.3.1.16 | YIL160C | 12697341
acyl-CoA oxidase (docosanoyl-CoA) | oxygen + docosanoyl-CoA => hydrogen peroxide + trans-docos-2-enoyl-CoA | peroxisome | 1.3.3.6 | YGL205W or YGL205W | 12697341
acetyl-CoA C-acyltransferase (cis-tetradec-7-enoyl-CoA) | coenzyme A + 3-oxo-cis-hexadec-9-enoyl-CoA => acetyl-CoA + cis-tetradec-7-enoyl-CoA | peroxisome | 2.3.1.16 | YIL160C | 12697341
acyl-CoA oxidase (cis-tetradec-7-enoyl-CoA) | oxygen + cis-tetradec-7-enoyl-CoA => hydrogen peroxide + trans-2,cis-7-tetradecadienoyl-CoA | peroxisome | 1.3.3.6 | YGL205W or YGL205W | 12697341
acetyl-CoA C-acyltransferase (cis-dodec-5-enoyl-CoA) | coenzyme A + 3-oxo-cis-tetradec-7-enoyl-CoA => acetyl-CoA + cis-dodec-5-enoyl-CoA | peroxisome | 2.3.1.16 | YIL160C | 12697341
acyl-CoA oxidase (cis-dodec-5-enoyl-CoA) | oxygen + cis-dodec-5-enoyl-CoA => hydrogen peroxide + trans-2,cis-5-dodecadienoyl-CoA | peroxisome | 1.3.3.6 | YGL205W or YGL205W | 12697341
acetyl-CoA C-acyltransferase (cis-dec-3-enoyl-CoA) | coenzyme A + 3-oxo-cis-dodec-5-enoyl-CoA => acetyl-CoA + cis-dec-3-enoyl-CoA | peroxisome | 2.3.1.16 | YIL160C | 12697341
acetyl-CoA C-acyltransferase (cis-hexadec-7-enoyl-CoA) | coenzyme A + 3-oxo-cis-octadec-9-enoyl-CoA => acetyl-CoA + cis-hexadec-7-enoyl-CoA | peroxisome | 2.3.1.16 | YIL160C | 12697341
acyl-CoA oxidase (cis-hexadec-7-enoyl-CoA) | oxygen + cis-hexadec-7-enoyl-CoA => hydrogen peroxide + trans-2,cis-7-hexadecadienoyl-CoA | peroxisome | 1.3.3.6 | YGL205W or YGL205W | 12697341
acetyl-CoA C-acyltransferase (cis-tetradec-5-enoyl-CoA) | coenzyme A + 3-oxo-cis-hexadec-7-enoyl-CoA => acetyl-CoA + cis-tetradec-5-enoyl-CoA | peroxisome | 2.3.1.16 | YIL160C | 12697341
acyl-CoA oxidase (cis-tetradec-5-enoyl-CoA) | oxygen + cis-tetradec-5-enoyl-CoA => hydrogen peroxide + trans-2,cis-5-tetradecadienoyl-CoA | peroxisome | 1.3.3.6 | YGL205W or YGL205W | 12697341
acetyl-CoA C-acyltransferase (cis-dodec-3-enoyl-CoA) | coenzyme A + 3-oxo-cis-tetradec-5-enoyl-CoA => acetyl-CoA + cis-dodec-3-enoyl-CoA | peroxisome | 2.3.1.16 | YIL160C | 12697341